Pathway figure: LIM Kinases, Promising but Reluctant Therapeutic Targets: Chemistry and Preclinical Validation In Vivo
Paper: LIM Kinases, Promising but Reluctant Therapeutic Targets: Chemistry and Preclinical Validation In Vivo. Rayan Berabez, et al. Cells. 2022 Jul;11(13):2090. PMC9265711, F1
Candidate Homo sapiens genes, from OCR of the figure and alias matching: CDC42, LIMK1, LIMK2, RHO

Caption: LIM Kinase signaling pathway.
